Cyclin L2-CDK11B(p110) complex
Organism: Homo sapiens
Complex Portal accession: CPX-349

Cyclin-dependent protein kinase complex. Role in pre-mRNA splicing and transcription regulation, possibly through phosphorylation of the splicing factor SFRS7 (Q16629). Phosphorylated by CHK2 (O96017), a key mediator in the response to DNA damage, however the phosphorylation appears to occur in a DNA damage-independent manner and is not required for kinase activity but does promote pre-mRNA splicing.

Properties: CDKs have a two-lobed structure. The amino-terminal lobe contains beta-sheets, the carboxy-terminal lobe is rich in alpha-helices, and the active site is sandwiched in-between. In the cyclin-free, monomeric form the CDK catalytic cleft is closed by a region known as the T-loop, preventing enzymatic activity. Cyclin binding leads to a conformational change, enabling activation of catalytic activity.

Gene Ontology: cyclin-dependent protein serine/threonine kinase activity (GO:0004693); regulation of RNA splicing (GO:0043484); cyclin-dependent protein kinase holoenzyme complex (GO:0000307); protein kinase activity (GO:0004672)

Components:
- CDK11B (Cyclin-dependent kinase 11B, UniProt P21127-1)
- CCNL2 (Cyclin-L2, UniProt Q96S94)

EC: 2.7.11.22
Evidence: biological system reconstruction evidence based on paralogy evidence used in manual assertion (ECO:0005546)